Reaction: (R)-carnitine + ATP + CoA = diphosphate + AMP + (R)-carnitinyl-CoA
Mass and charge balanced.
Compounds:
- (R)-carnitine (MNXM1105737; chebi:16347), C7H15NO3, charge 0, SMILES C[N+](C)(C)C[C@H](O)CC(=O)[O-]
- ATP (MNXM3; chebi:30616), C10H12N5O13P3, charge -4, SMILES NC1=NC=NC2=C1N=CN2[C@@H]1O[C@H](COP(=O)([O-])OP(=O)([O-])OP(=O)([O-])[O-])[C@@H](O)[C@H]1O
- CoA (MNXM727276; chebi:57287), C21H32N7O16P3S, charge -4, SMILES CC(C)(COP(=O)([O-])OP(=O)([O-])OC[C@H]1O[C@@H](N2C=NC3=C2N=CN=C3N)[C@H](O)[C@@H]1OP(=O)([O-])[O-])[C@@H](O)C(=O)NCCC(=O)NCCS
- diphosphate (MNXM11; chebi:33019), HO7P2, charge -3, SMILES [H]OP(=O)([O-])OP(=O)([O-])[O-]
- AMP (MNXM728294; chebi:456215), C10H12N5O7P, charge -2, SMILES NC1=NC=NC2=C1N=CN2[C@@H]1O[C@H](COP(=O)([O-])[O-])[C@@H](O)[C@H]1O
- (R)-carnitinyl-CoA (MNXM728470; chebi:60932), C28H46N8O18P3S, charge -3, SMILES CC(C)(COP(=O)([O-])OP(=O)([O-])OC[C@H]1O[C@@H](N2C=NC3=C2N=CN=C3N)[C@H](O)[C@@H]1OP(=O)([O-])[O-])[C@@H](O)C(=O)NCCC(=O)NCCSC(=O)C[C@@H](O)C[N+](C)(C)C

The same reaction in each source database:
- KEGG: ATP + L-Carnitine + CoA <=> AMP + Diphosphate + L-Carnitinyl-CoA
- MetaCyc: coenzyme A + L-carnitine + ATP => (R)-carnitinyl-CoA + AMP + diphosphate
- Rhea: (R)-carnitine + ATP + CoA = (R)-carnitinyl-CoA + AMP + diphosphate
- ModelSEED: ATP + CoA + Carnitine = PPi + AMP + H+ + Carnitinyl-CoA

Names: L-carnitine:CoA ligase (AMP-forming); LCARNCOALIG-RXN.c; carnitine--CoA ligase
EC numbers: 6.2.1.-; 6.2.1.48 (carnitine--CoA ligase)
Source identifiers: KEGG R11632, MetaCyc LCARNCOALIG-RXN, Rhea 28514, ModelSEED rxn20027
MetaNetX MNXR116018
